# Thr_leader regulon

Organism: Actinobacillus succinogenes 130Z
Source: RegPrecise 3
Regulator type: RNA regulatory element
Size: 3 genes in 1 operons
Method: comparative genomics reconstruction; positions are relative to the first gene's start codon

Regulated operons:
Operon thrA-thrB-thrC
  Element: CGACCGCACTTTTAC... at -163 (score 78.8)
  thrA (Asuc_0801): Aspartokinase (EC 2.7.2.4) / Homoserine dehydrogenase (EC 1.1.1.3)
  thrB (Asuc_0802): Homoserine kinase (EC 2.7.1.39)
  thrC (Asuc_0803): Threonine synthase (EC 4.2.3.1)

Biological process: Threonine biosynthesis
Regulator family: RF00506
Regulog: Thr_leader - Pasteurellales
